Pathway figure: Proteomic analysis of human prostate cancer PC-3M-1E8 cells and PC-3M-2B4 cells of same origin but with different metastatic potential
Paper: Proteomic analysis of human prostate cancer PC-3M-1E8 cells and PC-3M-2B4 cells of same origin but with different metastatic potential. Shujiang Zhang, et al. PLoS One. 2018;13(10):e0206139. PMC6209233, F10
Candidate Homo sapiens genes, from OCR of the figure and alias matching: RHOA, VASP, ILK, PTEN, FYN, SHE, BAD
Candidate Mus musculus genes, from OCR of the figure and alias matching: Rhoa, fa, Vasp, Ilk, tp, Pten, Fyn, She, Bad, mic

Caption: The differentially expressed proteins were mapped as green [–].
